MNXR145427: LDH D1

Reaction: (R)-lactate + Menaquinone 6 = pyruvate + menaquinol-6
Not balanced or not checked.
Compounds:
- (R)-lactate (MNXM1371362; chebi:16004), C3H5O3, charge -1, SMILES C[C@@H](O)C(=O)[O-]
- Menaquinone 6 (MNXM727390; biggM:mqn6)
- pyruvate (MNXM23; chebi:15361), C3H3O3, charge -1, SMILES CC(=O)C(=O)[O-]
- menaquinol-6 (MNXM7517; chebi:84536), C41H58O2, charge 0, SMILES CC(C)=CCC/C(C)=C/CC/C(C)=C/CC/C(C)=C/CC/C(C)=C/CC/C(C)=C/CC1=C(C)C(O)=C2C=CC=CC2=C1O

The same reaction in each source database:
- BiGG LDH_D1 (LDH D1): Pyruvate + Menaquinol 6 = D-Lactate + Menaquinone 6
